A biochemical reaction

## Equation
Abscisate + [Reduced NADPH---hemoprotein reductase] + Oxygen <=> 8'-Hydroxyabscisate + [Oxidized NADPH---hemoprotein reductase] + H2O

## Compounds
* H2O (C00001, H2O)
* Oxygen (C00007, O2)
* [Reduced NADPH---hemoprotein reductase] (C03024)
* [Oxidized NADPH---hemoprotein reductase] (C03161)
* Abscisate (C06082, C15H20O4)
* 8'-Hydroxyabscisate (C15514, C15H20O5)

## Substrate-product pairs
* Abscisate / 8'-Hydroxyabscisate (RC00257)

## Pathways
* Carotenoid biosynthesis (map00906)
* Biosynthesis of secondary metabolites (map01110)

This reaction is abscisate,[reduced NADPH---hemoprotein reductase]:oxygen oxidoreductase (8'-hydroxylating).
KEGG reaction R07202

## Enzymes
* (+)-abscisic acid 8'-hydroxylase (EC 1.14.14.137)

## Orthologs
* (+)-abscisic acid 8'-hydroxylase (CYP707A, K09843): Arabidopsis CYP707A2, CYP707A4, CYP707A1, CYP707A3

## Cross-references
* RHEA: 12900
